Reaction: L-Histidine <=> Pilocarpine
KEGG reaction R08413

Equation:
L-Histidine <=> Pilocarpine

Compounds:
L-Histidine (C00135, C6H9N3O2)
Pilocarpine (C07474, C11H16N2O2)

Substrate-product pairs:
L-Histidine / Pilocarpine (RC02157)

Pathways:
Biosynthesis of secondary metabolites (map01110)

Comment:
unclear reaction
incomplete reaction
